EC 2.3.1.28: chloramphenicol O-acetyltransferase (BRENDA) (part 1 of 2)
Reaction: acetyl-CoA + Chloramphenicol = CoA + chloramphenicol 3-acetate
Class: Transferases > Acyltransferases > Transferring groups other than aminoacyl groups
Synonyms: acetyltransferase, chloramphenicol, CAP acetyltransferase, CAT, CAT I, CAT II, CAT III, cat-86, CATI, chloramphenicol acetylase, chloramphenicol acetyltransferase, chloramphenicol acetyltransferase B2, chloramphenicol transacetylase, Pacat
MetaCyc pathways: phenylethyl acetate biosynthesis

Protein in Escherichia coli: chloramphenicol-resistant strains which carry the episomal resistance transfer factor R [Shaw 1967]; studied in [Shaw 1968, Shaw 1975, Ellis 1991, Tanaka 1974, Guitard 1974, Kleanthous 1984, Kim 1997, Day 1995, Van der Schueren 1996, Alipour 1999, Christensen 2007, Panchenko 2006, Voloshchuk 2007, Van Dorst 2012, Choi 2015, Appu 2016]; R-factor-bearing strain W677/HJR 66 [Thibault 1980]; CATII is encoded by the IncW transmissible plasmid pSA [Murray 1990]; enzyme form CAT III [Van der Schueren 1998]; enzyme is encoded ny tramsposon Tn2424 [Zhou 2001]; multiresistance transposon Tn2424 [Qiu 2004]; JM 109 with plasmid pCM1 containing the enzyme, K12 strains 47, 146, and 570 with chromosome location [Eom 2008]; cat (P62577) [Biswas 2012, Brewitz 2016, Goodale 2020]; cat3 (P00484) [Benjamin 2023]
Reaction and mechanism in Escherichia coli: acetyl-CoA + chloramphenicol = CoA + chloramphenicol 3-acetate (ternary complex mechanism with a rapid equilibrium and essentially random order of addition of substrates) [Ellis 1991]
Natural substrates and products in Escherichia coli: acetyl-CoA + chloramphenicol -> CoA + chloramphenicol 3-acetate (inactivates chloramphenicol) [Shaw 1968]; acetyl-CoA + chloramphenicol -> CoA + chloramphenicol 3-acetate (catabolite repression of CAT synthesis is mediated by a mechanism involving cyclic adenosine 5'-monophosphate) [Shaw 1975]; acetyl-CoA + chloramphenicol -> CoA + chloramphenicol 3-acetate (all known R factors carrying the CAT gene in enteric bacteria mediate constitutive synthesis of the enzyme) [Shaw 1975]; acetyl-CoA + chloramphenicol -> CoA + chloramphenicol 3-acetate (enzymatic inactivation of chloramphenicol) [Thibault 1980]; acetyl-CoA + chloramphenicol -> CoA + chloramphenicol 3-acetate [Choi 2015]
Substrates and products in Escherichia coli: acetyl-CoA + chloramphenicol -> CoA + chloramphenicol 3-acetate [Shaw 1967, Shaw 1968, Shaw 1975, Thibault 1980, Murray 1990, Ellis 1991, Tanaka 1974, Guitard 1974, Van der Schueren 1998, Kim 1997, Zhou 2001, Day 1995, Van der Schueren 1996, Alipour 1999, Voloshchuk 2007]; acetyl-CoA + D-threo-1-p-nitrophenyl-2-bromoacetamido-1,3-propanediol -> CoA + ? [Shaw 1968]; acetyl-CoA + D-threo-1-phenyl-2-dichloroacetamido-1,3-propanediol -> CoA + ? [Shaw 1968]; acetyl-CoA + chloramphenicol 1-acetate -> CoA + chloramphenicol 1,3-diacetate (the enzyme acetylates specifically at the 3-hydroxy position. The diacetylation is possible only because of non-enzymatic interconversion of chloramphenical 3-acetate to chloramphenicol 1-acetate at higher pH values) [Thibault 1980]; acetyl-CoA + chloramphenicol <=> CoA + chloramphenicol 3-acetate (in forward reaction formation of a ternary complex by a rapid-equilibrium mechanism, in reverse reaction rapid-equilibrium mechanism with random addition of substrates) [Kleanthous 1984]; a CAP derivative on sulfidic monolayers on gold chips can still serve as a substrate for the enzyme [Choi 2015]
Cofactors in Escherichia coli: acetyl-CoA [Choi 2015]
Metals and ions in Escherichia coli: Mg2+ (required) [Choi 2015]
Inhibitors (-) in Escherichia coli: 5,5'-dithiobis(2-nitrobenzoic acid) [Shaw 1975, Murray 1990]; 4,4'-dithiodipyridine [Murray 1990]; methyl methanethiolsulfonate [Murray 1990]; Crystal violet (strong, competitive for chloramphenicol, non-competitive for acetyl-CoA) [Tanaka 1974]; ethyl violet (strong, competitive for chloramphenicol, non-competitive for acetyl-CoA) [Tanaka 1974]; heme (identification and prediction of a His-based heme-regulatory motif. Heme interacts with chloroamphenicol acetyltransferase and displays an inhibitory effect on the protein activity) [Brewitz 2016]
IC50 in Escherichia coli: 0.0577 mM for heme (pH 7.8, 23°C) [Brewitz 2016]
KM in Escherichia coli: 0.0037 mM for D-threo-1-p-nitrophenyl-2-bromoacetamido-1,3-propanediol [Shaw 1968]; 0.0061 mM for chloramphenicol [Shaw 1968]; 0.021 mM for D-threo-1-phenyl-2-dichloroacetamido-1,3-propanediol [Shaw 1968]; 0.0103 mM for chloramphenicol [Murray 1990]; 0.065 mM for acetyl-CoA [Murray 1990]; 0.033 mM for chloramphenicol [Tanaka 1974]; 0.083 mM for acetyl-CoA [Tanaka 1974]; 0.011 mM for chloramphenicol (enzyme variant CAT I) [Day 1995]; 0.012 mM for chloramphenicol (enzyme variant CAT III) [Day 1995]; 0.055 mM for acetyl-CoA (enzyme variant CAT I) [Day 1995]; 0.093 mM for acetyl-CoA (enzyme variant CATIII) [Day 1995]; kinetic analysis and profiling using substrate chloramphenicol bound on monolayers on gold chips, recombinant enzyme [Choi 2015]
Specific activity in Escherichia coli: 130.6 µmol/min/mg [Thibault 1980]; 251.3 µmol/min/mg [Guitard 1974]; relative activity: 94.9% (wild-type), 34.6% (fluorinated CAT), 89% (mutant L158I), 51.7% (fluorinated mutant L158I) [Voloshchuk 2007]
Function in Escherichia coli: method development for a sensitive model system for analyzing the rapid delivery of active enzymes into various regions of the brain of Rattus norvegicus with therapeutic bioavailability, intranasal delivery of chloramphenicol acetyltransferase from Escherichia coli, a relatively large enzyme, in its active form into different regions of the brain [Appu 2016]; pentapeptide insertion mutagenesis is used to identify regions of CATI that are tolerant or intolerant of peptide insertions. The latter pinpoints regions that may be suitable for the design of ligands that block CATI function, whereas the former reveals sites in which peptides or entire proteins may be introduced for the design of bifunctional CATI enzymes [Goodale 2020]
Source tissue in Escherichia coli: commercial preparation [Choi 2015, Appu 2016, Brewitz 2016]
Variants in Escherichia coli: L145F (folding of chloramphenicol acetyltransferase is hampered by deletion of the carboxy-terminal tail including the last residue of the carboxy-terminal alpha-helix. Such truncated CAT polypeptides quantitatively aggregate into cytoplasmic inclusion bodies, which results in absence of chloramphenicol-resistant phenotype for the producing host. Introduction of Phe at amino acid position 145 improves the ability of the protein to fold into a soluble, enzymatically active conformation) [Van der Schueren 1998]; CATIII (F24A/Y25F/L29A) (Km-value for acetyl-CoA is 0.095 mM compared to 0.093 mM for wild-type CATIII, Km-value for chloramphenicol is 0.023 mM compared to 0.012 mM for the wild-type CATIII, turnover number is 30% of the wild-type enzyme CAT III) [Day 1995]; CATIII(K14E/H195A/K217A) (no activity) [Day 1995]; CATIII(Q92C/N146F/Y169F/I172V) (Km-value for acetyl-CoA is 0.165 mM compared to 0.093 mM for wild-type CATIII, Km-value for chloramphenicol is 0.02 mM compared to 0.012 mM for the wild-type CATIII, turnover number is 60% of the wild-type enzyme CAT III) [Day 1995]; K14/K217E (Km-value for acetyl-CoA is 0.166 mM compared to 0.093 mM for wild-type CATIII, Km-value for chloramphenicol is 0.017 mM compared to 0.012 mM for the wild-type CATIII, turnover number is 87% of the wild-type enzyme CAT III) [Day 1995]; [CATI (H195A)]2[CATIII(K14E/K217E)] (hybrid trimer, Km-value for acetyl-CoA is 0.072 mM compared to 0.093 mM for wild-type CATIII, Km-value for chloramphenicol is 0.018 mM compared to 0.012 mM for the wild-type CATIII, turnover number is 14% of the wild-type enzyme CAT III) [Day 1995]; [CATIII]2[CATIII(K14E/H195A/K217A)] (Km-value for acetyl-CoA is 0.143 mM compared to 0.093 mM for wild-type CATIII, Km-value for chloramphenicol is 0.016 mM compared to 0.012 mM for the wild-type CATIII, turnover number is 80% of the wild-type enzyme CAT III) [Day 1995]; [CATIII][CATIII(K14E/H195A/K217A)]2 (Km-value for acetyl-CoA is 0.198 mM compared to 0.093 mM for wild-type CATIII, Km-value for chloramphenicol is 0.02 mM compared to 0.012 mM for the wild-type CATIII, turnover number is 82% of the wild-type enzyme CAT III) [Day 1995]; [CATI][CATIII(K14E/H195A/K217E)]2 (hybrid trimer, Km-value for acetyl-CoA is 0.107 mM compared to 0.093 mM for wild-type CATIII, Km-value for chloramphenicol is 0.02 mM compared to 0.012 mM for the wild-type CATIII, turnover number is 50% of the wild-type enzyme CAT III) [Day 1995]; C214A (95% of the in vivo produced mutant polypeptide is soluble compared to 90% for the wild-type enzyme. Mutant enzyme loses 31% of activity after 30 min at 65°C compared to 15% for the wild-type enzyme) [Van der Schueren 1996]
Variants in Escherichia coli: C214D (50% of the in vivo produced mutant polypeptide is soluble compared to 90% for the wild-type enzyme. Mutant enzyme loses 85% of activity after 30 min at 65°C compared to 15% for the wild-type enzyme) [Van der Schueren 1996]; C214E (75% of the in vivo produced mutant polypeptide is soluble compared to 90% for the wild-type enzyme. Mutant enzyme loses 84% of activity after 30 min at 65°C compared to 15% for the wild-type enzyme) [Van der Schueren 1996]; C214F/G219S (95% of the in vivo produced mutant polypeptide is soluble compared to 90% for the wild-type enzyme. Mutant enzyme loses 81% of activity after 30 min at 65°C compared to 15% for the wild-type enzyme) [Van der Schueren 1996]; C214G (80% of the in vivo produced mutant polypeptide is soluble compared to 90% for the wild-type enzyme. Mutant enzyme loses 44% of activity after 30 min at 65°C compared to 15% for the wild-type enzyme) [Van der Schueren 1996]; C214L (100% of the in vivo produced mutant polypeptide is soluble compared to 90% for the wild-type enzyme. Mutant enzyme loses 33% of activity after 30 min at 65°C compared to 15% for the wild-type enzyme) [Van der Schueren 1996]; C214P (95% of the in vivo produced mutant polypeptide is soluble compared to 90% for the wild-type enzyme. Mutant enzyme loses 88% of activity after 30 min at 65°C compared to 15% for the wild-type enzyme) [Van der Schueren 1996]; C214Q (95% of the in vivo produced mutant polypeptide is soluble compared to 90% for the wild-type enzyme. Mutant enzyme loses 73% of activity after 30 min at 65°C compared to 15% for the wild-type enzyme) [Van der Schueren 1996]; C214R (55% of the in vivo produced mutant polypeptide is soluble compared to 90% for the wild-type enzyme. Mutant enzyme loses 84% of activity after 30 min at 65°C compared to 15% for the wild-type enzyme) [Van der Schueren 1996]; C214S (95% of the in vivo produced mutant polypeptide is soluble compared to 90% for the wild-type enzyme. Mutant enzyme loses 32% of activity after 30 min at 65°C compared to 15% for the wild-type enzyme) [Van der Schueren 1996]; C214T (90% of the in vivo produced mutant polypeptide is soluble compared to 90% for the wild-type enzyme. Mutant enzyme loses 59% of activity after 30 min at 65°C compared to 15% for the wild-type enzyme) [Van der Schueren 1996]; C214V (95% of the in vivo produced mutant polypeptide is soluble compared to 90% for the wild-type enzyme. Mutant enzyme loses 45% of activity after 30 min at 65°C compared to 15% for the wild-type enzyme) [Van der Schueren 1996]
Variants in Escherichia coli: C214W (50% of the in vivo produced mutant polypeptide is soluble compared to 90% for the wild-type enzyme. Mutant enzyme loses 70% of activity after 30 min at 65 C compared to 15% for the wild-type enzyme) [Van der Schueren 1996]; C214Y (90% of the in vivo produced mutant polypeptide is soluble compared to 90% for the wild-type enzyme. Mutant enzyme loses 81% of activity after 30 min at 65°C compared to 15% for the wild-type enzyme) [Van der Schueren 1996]; in soluble CATI(1-211)(X3) mutants nearly all amino acid residues are tolerated at position 212 and 213. This reflects the relative lack of impotance of these residues in the folding and/or stabilization of CAT. Substitutions at position 214 do not dramatically alter the biological activity of wild-type CATI [Van der Schueren 1996]; replacement of all the leucine residues in the enzyme chloramphenicol acetyltransferase with the analog, 5',5',5'-trifluoroleucine, results in the maintenance of enzymatic activity under ambient temperatures as well as an enhancement in secondary structure but loss in stability against heat and denaturants or organic co-solvents [Panchenko 2006]; L158I (fluorinated mutant expressed in trifluoroleucine shows enhanced thermostability compared to CAT T (CAT expressed in trifluoroleucine), suggesting that trifluoroleucine at position 158 contributes to a portion of the observed loss in thermostability upon global fluorination. Relative activity: 89% (non-fluorinated mutant), 51.7% (fluorinated mutant)) [Voloshchuk 2007]; L208I (fluorinated mutant expressed in trifluoroleucine shows loss in thermostability) [Voloshchuk 2007]; L821I (fluorinated mutant expressed in trifluoroleucine shows loss in thermostability) [Voloshchuk 2007]; residue-specific incorporation of T into chloramphenicol acetyltransferase (CAT) results in a loss of thermostability. Relative activity: 34.6% (fluorinated CAT) [Voloshchuk 2007]
Molecular weight in Escherichia coli: 78000 Da (sucrose density gradient centrifugation) [Shaw 1968]; 75000 Da [Appu 2016]
pH optimum in Escherichia coli: 7.8 [Shaw 1968, Shaw 1975, Guitard 1974]; 7.6 [Thibault 1980]; 6 (assay at) [Choi 2015]; 7.4 (in vivo assay in brain tissue) [Appu 2016]
Temperature optimum in Escherichia coli: enzyme expression is increased at 42°C. At 42°C the enzyme is still soluble and active [Kim 1997]; 37 °C (assay at) [Choi 2015, Appu 2016]
Thermal stability in Escherichia coli: 75 °C (rapid inactivation) [Shaw 1968]; 75 °C [Shaw 1975]
Storage in Escherichia coli: -20 C, activity in elution buffer is stable for at least 1 year [Shaw 1975]
Crystal structure in Escherichia coli: hanging drop vapour diffusion method [Qiu 2004]; crystal structure of CATI in the unbound (apo) and CAM-bound forms are refined to 3.2 A and 2.9 A resolution, respectively [Biswas 2012]; hanging-drop method, structure of chloramphenicol acetyltransferase III co-crystallized with partially hydrolysed acetyl-oxa(dethia)CoA [Benjamin 2023]
Cloning in Escherichia coli: expressed in Escherichia coli [Biswas 2012]; recombinant expression in Escherichia coli strain BL21(DE3) [Choi 2015]
Purification in Escherichia coli: ELP (elastin-like polypeptide) fusion tag technique to purify ultra-low levels of chloramphenicol acetyltransferase-ELP fusion protein [Christensen 2007]
Application in Escherichia coli: analysis (valuable tool in studies of eukaryotic gene expression, quantitative aspects of the use of bacterial chloramphenicol acetyltransferase as a reporter system in the yeast Saccharomyces cerevisiae) [Alipour 1999]; molecular biology (the chloramphenicol acetyl transferase gene serves as integration target for the eukaryotic mariner transposon Mos1 regardless of the location (chromosome or plasmid), as tested with in vitro and bacterial transposition assays) [Eom 2008]; molecular biology (single-chain variable fragment (scFv) phages are selected with affinity for CAT. Surface plasmon resonance analyses shows that the tested scFv phages have an affinity for CAT with a dissociation constant (Kd) around 1 microM. The selected scFv phages can be used as capture elements in a highly sensitive sandwich ELISA to detect CAT concentration as low as 0.1 ng/ml or 4 pM) [Van Dorst 2012]; medicine (method development for a sensitive model system for analyzing the rapid delivery of active enzymes into various regions of the brain of Rattus norvegicus with therapeutic bioavailability, intranasal delivery of chloramphenicol acetyltransferase from Escherichia coli, a relatively large enzyme, in its active form into different regions of the brain, overview) [Appu 2016]; pharmacology (method development for a sensitive model system for analyzing the rapid delivery of active enzymes into various regions of the brain of Rattus norvegicus with therapeutic bioavailability, intranasal delivery of chloramphenicol acetyltransferase from Escherichia coli, a relatively large enzyme, in its active form into different regions of the brain, overview) [Appu 2016]
Names used in Escherichia coli: CAT II (enzyme encoded by the incW transmissible plasmid) [Murray 1990]; chloramphenicol acetyltransferase B2 [Qiu 2004]; CATI [Panchenko 2006, Biswas 2012]; CAT [Voloshchuk 2007, Van Dorst 2012, Choi 2015]; chloramphenicol acetyltransferase [Voloshchuk 2007, Eom 2008, Choi 2015, Appu 2016, Goodale 2020]; Tn9 ca [Eom 2008]; CAP acetyltransferase [Choi 2015]; CATIII [Benjamin 2023]; chloramphenicol acetyltransferase III [Benjamin 2023]

Protein in Staphylococcus aureus: studied in [Shaw 1968, Kobayashi 2015, Seo 2019, Kozakai 2021]; encoded by plasmids pSCS6 or pSCS7 [Cardoso 1992]; enzyme variant C and D [Fitton 1979]
Natural substrates and products in Staphylococcus aureus: acetyl-CoA + chloramphenicol -> CoA + chloramphenicol 3-acetate (inducible enzyme) [Shaw 1968, Cardoso 1992]; acetyl-CoA + chloramphenicol -> CoA + chloramphenicol 3-acetate (inactivates chloramphenicol) [Shaw 1968]; acetyl-CoA + chloramphenicol -> CoA + chloramphenicol 3-acetate [Kobayashi 2015]
Substrates and products in Staphylococcus aureus: 2 acetyl-CoA + chloramphenicol -> 2 CoA + chloramphenicol 1,3-diacetate [Shaw 1968]; acetyl-CoA + chloramphenicol -> CoA + chloramphenicol 3-acetate (acetylates only the biologically active D-threo stereoisomer; product: + chloramphenicol 1,3-diacetate) [Shaw 1968]; acetyl-CoA + D-threo-1-p-nitrophenyl-2-bromoacetamido-1,3-propanediol -> CoA + ? [Shaw 1968]; acetyl-CoA + D-threo-1-phenyl-2-dichloroacetamido-1,3-propanediol -> CoA + ? [Shaw 1968]; acetyl-CoA + chloramphenicol -> CoA + chloramphenicol 3-acetate [Cardoso 1992, Fitton 1979, Seo 2019]; acetyl-CoA + 2-phenylethanol -> CoA + 2-phenylethyl acetate [Seo 2019]; acetyl-CoA + benzyl alcohol -> CoA + benzyl acetate [Seo 2019]; acetyl-CoA + isobutanol -> CoA + isobutyl acetate [Seo 2019]; poor substrates: butanol, propanol, ethanol, isopropanol. Specific ester production titers and rates are higher for aromatic alcohols than linear, short-chain alcohols [Seo 2019]
Cofactors in Staphylococcus aureus: acetyl-CoA [Kobayashi 2015]
Metals and ions in Staphylococcus aureus: HgCl2 (at 0.1 M and 0.3 mM, no influence on the activity of the pSCS6-encoded enzyme. The activity of the pSCS7-encoded enzyme decreases to 10-15%. At 1.0 mM HgCl2, the pSCS6-encoded enzyme retains 50% of ist original activity, complete inactivation of the enzyme from pSCS7-encoded enzyme) [Cardoso 1992]
KM in Staphylococcus aureus: 0.0027 mM for chloramphenicol [Shaw 1968]; 0.022 mM for D-threo-1-p-nitrophenyl-2-bromoacetamido-1,3-propanediol [Shaw 1968]; 0.068 mM for D-threo-1-phenyl-2-dichloroacetamido-1,3-propanediol [Shaw 1968]; 0.0025 mM for chloramphenicol (enzyme from plasmid pSCS6) [Cardoso 1992]; 0.0027 mM for chloramphenicol (enzyme from plasmid pSCS7) [Cardoso 1992]; 0.056 mM for acetyl-CoA (enzyme from plasmid pSCS7) [Cardoso 1992]; 0.059 mM for acetyl-CoA (enzyme from plasmid pSCS6) [Cardoso 1992]; 0.00247 mM for chloramphenicol (enzyme variant C) [Fitton 1979]; 0.0027 mM for chloramphenicol (enzyme variant D) [Fitton 1979]; 0.0465 mM for acetyl-CoA (enzyme variant D) [Fitton 1979]; 0.0609 mM for acetyl-CoA (enzyme variant C) [Fitton 1979]; 0.153 mM for chloramphenicol (pH 7.0, 60°C, recombinant mutant A138T) [Kobayashi 2015]; 0.162 mM for chloramphenicol (pH 7.0, 60°C, recombinant wild-type enzyme) [Kobayashi 2015]; 0.18 mM for chloramphenicol (mutant F97W, pH 8.0, 50°C) [Seo 2019]; 0.28 mM for chloramphenicol (wild-type, pH 8.0, 50°C) [Seo 2019]; 138.7 mM for isobutanol (wild-type, pH 8.0, 50°C) [Seo 2019]; 144.8 mM for isobutanol (mutant F97W, pH 8.0, 50°C) [Seo 2019]
kcat in Staphylococcus aureus: 193 s-1 for chloramphenicol (pH 7.0, 60°C, recombinant mutant A138T) [Kobayashi 2015]; 209 s-1 for chloramphenicol (pH 7.0, 60°C, recombinant wild-type enzyme) [Kobayashi 2015]; 0.3 s-1 for isobutanol (wild-type, pH 8.0, 50°C) [Seo 2019]; 0.6 s-1 for isobutanol (mutant F97W, pH 8.0, 50°C) [Seo 2019]; 102.6 s-1 for chloramphenicol (mutant F97W, pH 8.0, 50°C) [Seo 2019]; 203 s-1 for chloramphenicol (wild-type, pH 8.0, 50°C) [Seo 2019]
kcat/KM in Staphylococcus aureus: 0.0022 mM-1 s-1 for isobutanol (wild-type, pH 8.0, 50°C) [Seo 2019]; 0.0041 mM-1 s-1 for isobutanol (mutant F97W, pH 8.0, 50°C) [Seo 2019]; 577 mM-1 s-1 for chloramphenicol (mutant F97W, pH 8.0, 50°C) [Seo 2019]; 737 mM-1 s-1 for chloramphenicol (wild-type, pH 8.0, 50°C) [Seo 2019]
Specific activity in Staphylococcus aureus: 140 µmol/min/mg (pH 7.0, 60°C, purified recombinant mutant A138T) [Kobayashi 2015]; 240 µmol/min/mg (pH 7.0, 60°C, purified recombinant mutant A138V) [Kobayashi 2015]
Function in Staphylococcus aureus: evolution (CAT members are currently classified into three types on the basis of their substrate specificities. Staphylococcus aureus CAT is classified as type III) [Kobayashi 2015]; homology modeling of enzyme CAT structures using the crystal structure of Escherichia coli CAT, PDB ID 3CLA, overview. Residue A138 resides on beta-sheet 7 and is located on the protein surfaces far from the active center. Although the side chains of I134, P135, and L164 surround this residue, no hydrophobic interactions are observed within 4 A. Modeling of CATA138T, overview [Kobayashi 2015]
Variants in Staphylococcus aureus: A138S (site-directed mutagenesis, the enzyme mutant shows increased thermostability at 60-65°C for 24 h compared to the wild-type enzyme, thermostability enhancement results from the A138T replacement and can attributed to both the presence of a hydroxyl group and the bulk of the threonine side chain. CAT A138S mutation confers chloramphenicol resistance to Geobacillus kaustophilus cells at high temperature more efficiently than the wild-type enzyme) [Kobayashi 2015]; A138T (site-directed mutagenesis, the enzyme mutant shows increased thermostability at 60-65°C for 24 h compared to the wild-type enzyme, thermostability enhancement results from the A138T replacement and can attributed to both the presence of a hydroxyl group and the bulk of the threonine side chain. CAT A138T mutation confers chloramphenicol resistance to Geobacillus kaustophilus cells at high temperature more efficiently than the wild-type enzyme. The A138T substitution has no effect on CAT activity) [Kobayashi 2015]; A138V (site-directed mutagenesis, the enzyme mutant shows highly increased thermostability at 60-65°C for 24 h compared to the wild-type enzyme, thermostability enhancement results from the A138T replacement and can attributed to both the presence of a hydroxyl group and the bulk of the threonine side chain. CAT A138V mutation confers chloramphenicol resistance to Geobacillus kaustophilus cells at high temperature more efficiently than the wild-type enzyme) [Kobayashi 2015]; thermoadaptation-directed enzyme evolution approach for generation of mutant genes encoding enzyme variants that are more thermostable than the parent enzyme using an error-prone thermophile strain MK480 derived from Geobacillus kaustophilus strain HTA426, increase of the thermostability of the chloramphenicol acetyltransferase (CAT) from Staphylococcus aureus and successfully generation of a CAT variant with an A138 replacement (CATA138X), method, overview [Kobayashi 2015]
Subunits in Staphylococcus aureus: trimer (3 * 23000, SDS-PAGE) [Cardoso 1992]; homotrimer (3 * 25000, about, SDS-PAGE) [Kobayashi 2015]; x * 25800, SDS-PAGE [Seo 2019]
Molecular weight in Staphylococcus aureus: 78000 Da (sucrose density gradient centrifugation) [Shaw 1968]; 23000 Da (3 * 23000, SDS-PAGE) [Cardoso 1992]; 70000 Da (gel filtration) [Cardoso 1992]; 25000 Da (3 * 25000, about, SDS-PAGE) [Kobayashi 2015]; 75000 Da (recombinant enzyme, gel filtration) [Kobayashi 2015]
pH optimum in Staphylococcus aureus: 7.8 [Shaw 1968]; 8 [Cardoso 1992]; 7 (assay at) [Kobayashi 2015]
pH range in Staphylococcus aureus: 6-8.8 (pH 6.0: about 55% of maximal activity, pH 8.8: about 85% of maximal activity) [Shaw 1968]
Temperature optimum in Staphylococcus aureus: 50-60 °C [Kobayashi 2015]
Temperature range in Staphylococcus aureus: 30-75 °C (activity range, inactivation at 77°C) [Kobayashi 2015]
Thermal stability in Staphylococcus aureus: 75 °C (remarkably resistant) [Shaw 1968]; 70 °C (15 min, 40% loss of activity of enzyme variant from plasmid pSCS6, 45% loss of activity of enzyme variant pSCS7) [Cardoso 1992]; 68.3 °C (melting temperature, mutant F97W) [Seo 2019]; 72 °C (melting temperature, wild-type) [Seo 2019]
Oxidation stability in Staphylococcus aureus: photooxidation of enzyme type C in presence of methylene blue, progressive loss of activity with increase in pH, inclusion of 1 mM chloramphenicol affords complete protection against loss of activity [Fitton 1979]
Crystal structure in Staphylococcus aureus: homology modeling of structure. The binding pocket consists of Tyr20, Phe27, Tyr50, Thr88, Ile89, Phe90, Phe97, Ser140, Leu141, Ser142, Ile143, Ile144, Pro145, Trp146, Phe152, Leu154, Ile166, Ile167, Thr168, His189, Asp193, Gly194, and Tyr195, where His189 and Asp193 are the catalytic sites [Seo 2019]
Cloning in Staphylococcus aureus: gene cat, recombinant expression of His-tagged wild-type and mutant enzymes in Escherichia coli strain BL21-CodonPlus(DE3)-RIPL and in Geobacillus kaustophilus strain MK480 [Kobayashi 2015]
Purification in Staphylococcus aureus: enzyme variant C and D [Fitton 1979]; recombinant His-tagged wild-type and mutant enzymes from Escherichia coli strain BL21-CodonPlus(DE3)-RIPL by nickel affinity chromatography and gel filtration [Kobayashi 2015]
Application in Staphylococcus aureus: molecular biology (the enzyme mutant CATA138T may be useful as a genetic marker in Geobacillus spp.) [Kobayashi 2015]; synthesis (engineering of a thermostable chloramphenicol acetyltransferase for enhanced isobutyl acetate production at elevated temperatures. Mutant F97W significantly increases conversion of isobutanol to isobutyl acetate. Using F97W, direct conversion of cellulose into isobutyl acetate is possible by an engineered Clostridium thermocellum strain at elevated temperatures) [Seo 2019]; molecular biology (a chloramphenicol acetyltransferase assay is developed to measure promoter or terminator activities in some species of the genus Bifidobacterium. The chloramphenicol acetyltransferase assay can be a good reporter system for use in bifidobacterial strains because of its quantitativeness, wide measurement range, and stability. Moreover, this assay is useful for the analysis of terminators, 5'-UTRs, and promoters) [Kozakai 2021]
Names used in Staphylococcus aureus: CAT [Kobayashi 2015, Seo 2019]; chloramphenicol acetyltransferase [Kobayashi 2015, Kozakai 2021]

References:
[Shaw 1967] Shaw, W.V. The enzymatic acetylation of chloramphenicol by extracts of R factor-resistant Escherichia coli (1967), J. Biol. Chem., 242, 687-693.
[Shaw 1968] Shaw, W.V.; Brodsky, R.F. Characterization of chloramphenicol acetyltransferase from chloramphenicol-resistant Staphylococcus aureus (1968), J. Bacteriol., 95, 28-36.
[Shaw 1975] Shaw, W.V. Chloramphenicol acetyltransferase from chloramphenicol-resistant bacteria (1975), Methods Enzymol., 43, 737-755.
[Cardoso 1992] Cardoso, M.; Schwarz, S. Characterization of the chloramphenicol acetyltransferase variants encoded by the plasmids pSCS6 and pSCS7 from Staphylococcus aureus (1992), J. Gen. Microbiol., 138, 275-281.
[Thibault 1980] Thibault, G.; Guitard, M.; Daigneault, R. A study of the enzymatic inactivation of chloramphenicol by highly purified chloramphenicol acetyltransferase (1980), Biochim. Biophys. Acta, 614, 339-349.
[Murray 1990] Murray, I.A.; Martinez-Suarez, J.V.; Close, T.J.; Shaw, W.V. Nucleotide sequences of genes encoding the type II chloramphenicol acetyltransferases of Escherichia coli and Haemophilus influenzae, which are sensitive to inhibition by thiol-reactive reagents (1990), Biochem. J., 272, 505-510.
[Ellis 1991] Ellis, J.; Bagshaw, C.R.; Shaw, W.V. Substrate binding to chloramphenicol acetyltransferase: evidence for negative cooperativity from equilibrium and kinetic constants for binary and ternary complexes (1991), Biochemistry, 30, 10806-10813.
[Tanaka 1974] Tanaka, H.; Izaki, K.; Takahashi, H. Some properties of chloramphenicol acetyltransferase, with particular reference to the mechanism of inhibition by basic triphenylmethane dyes (1974), J. Biochem., 76, 1009-1019.
[Fitton 1979] Fitton, J.E.; Shaw, W.V. Comparison of chloramphenicol acetyltransferase variants in staphylococci. Purification, inhibitor studies and N-terminal sequences (1979), Biochem. J., 177, 575-582.
[Guitard 1974] Guitard, M.; Daigneault, R. Purification of Escherichia coli chloramphenicol acetyltransferase by affinity chromatography (1974), Can. J. Biochem., 52, 1087-1090.
[Kleanthous 1984] Kleanthous, C.; Shaw, W.V. Analysis of the mechanism of chloramphenicol acetyltransferase by steady-state kinetics. Evidence for a ternary-complex mechanism (1984), Biochem. J., 223, 211-220.
[Van der Schueren 1998] Van der Schueren, J.; Robben, J.; Volckaert, G. Misfolding of chloramphenicol acetyltransferase due to carboxy-terminal truncation can be corrected by second-site mutations (1998), Protein Eng., 11, 1211-1217.
[Kim 1997] Kim, S.J.; Jeon, H.Y.; Kim, H.B. Chloramphenicol acetyltransferase expression of Escherichia coli is increased at 42 DegC (1997), Biotechnol. Tech., 11, 435-438.
[Zhou 2001] Zhou, M.; Lu, M.L.; Qiu, W.; Campbell, R.L.; Nahoum, V.; Lapointe, J.; Roy, P.H.; Lin, S.X. Crystallization and preliminary X-ray diffraction analysis of the chloramphenicol acetyltransferase from Tn2424 (2001), Acta Crystallogr. Sect. D, 57, 281-283.
[Day 1995] Day, P.J.; Murray, I.A.; Shaw, W.V. Properties of hybrid active sites in oligomeric proteins: kinetic and ligand binding studies with chloramphenicol acetyltransferase trimers (1995), Biochemistry, 34, 6416-6422.
[Van der Schueren 1996] Van der Schueren, J.; Robben, J.; Goossens, K.; Heremans, K.; Volckaert, G. Identification of local carboxy-terminal hydrophobic interactions essential for folding or stability of chloramphenicol acetyltransferase (1996), J. Mol. Biol., 256, 878-888.
[Alipour 1999] Alipour, H.; Eriksson, P.; Norbeck, J.; Blomberg, A. Quantitative aspects of the use of bacterial chloramphenicol acetyltransferase as a reporter system in the yeast Saccharomyces cerevisiae (1999), Anal. Biochem., 270, 153-158.
[Qiu 2004] Qiu, W.; Shi, R.; Lu, M.L.; Zhou, M.; Roy, P.H.; Lapointe, J.; Lin, S.X. Crystal structure of chloramphenicol acetyltransferase B2 encoded by the multiresistance transposon Tn2424 (2004), Proteins, 57, 858-861.
[Christensen 2007] Christensen, T.; Trabbic-Carlson, K.; Liu, W.; Chilkoti, A. Purification of recombinant proteins from Escherichia coli at low expression levels by inverse transition cycling (2007), Anal. Biochem., 360, 166-168.
[Panchenko 2006] Panchenko, T.; Zhu, W.W.; Montclare, J.K. Influence of global fluorination on chloramphenicol acetyltransferase activity and stability (2006), Biotechnol. Bioeng., 94, 921-930.
[Voloshchuk 2007] Voloshchuk, N.; Lee, M.X.; Zhu, W.W.; Tanrikulu, I.C.; Montclare, J.K. Fluorinated chloramphenicol acetyltransferase thermostability and activity profile: Improved thermostability by a single-isoleucine mutant (2007), Bioorg. Med. Chem. Lett., 17, 5907-5911.
[Eom 2008] Eom, H.J.; Park, J.M.; Seo, M.J.; Kim, M.D.; Han, N.S. 2 Monitoring of Leuconostoc mesenteroides DRC starter in fermented vegetable by random integration of chloramphenicol acetyltransferase gene (2008), J. Ind. Microbiol. Biotechnol., 35, 953-959.
[Van Dorst 2012] Van Dorst, B.; Mehta, J.; Rouah-Martin, E.; Backeljau, J.; De Coen, W.; Eeckhout, D.; De Jaeger, G.; Blust, R.; Robbens, J. Selection of scFv phages specific for chloramphenicol acetyl transferase (CAT), as alternatives for antibodies in CAT detection assays (2012), J. Appl. Toxicol., 32, 783-789.
[Biswas 2012] Biswas, T.; Houghton, J.L.; Garneau-Tsodikova, S.; Tsodikov, O.V. The structural basis for substrate versatility of chloramphenicol acetyltransferase CATI (2012), Protein Sci., 21, 520-530.
[Kobayashi 2015] Kobayashi, J.; Furukawa, M.; Ohshiro, T.; Suzuki, H. Thermoadaptation-directed evolution of chloramphenicol acetyltransferase in an error-prone thermophile using improved procedures (2015), Appl. Microbiol. Biotechnol., 99, 5563-5572.
[Choi 2015] Choi, I.; Kim, D.E.; Ahn, J.H.; Yeo, W.S. On-chip enzymatic assay for chloramphenicol acetyltransferase using matrix-assisted laser desorption/ionization time-of-flight mass spectrometry (2015), Colloids Surf. B Biointerfaces, 136, 465-469.
[Appu 2016] Appu, A.P.; Arun, P.; Krishnan, J.K.; Moffett, J.R.; Namboodiri, A.M. Rapid intranasal delivery of chloramphenicol acetyltransferase in the active form to different brain regions as a model for enzyme therapy in the CNS (2016), J. Neurosci. Methods, 259, 129-134.
[Brewitz 2016] Brewitz, H.H.; Goradia, N.; Schubert, E.; Galler, K.; Kuehl, T.; Syllwasschy, B.; Popp, J.; Neugebauer, U.; Hagelueken, G.; Schiemann, O.; Ohlenschlaeger, O.; Imhof, D. Heme interacts with histidine- and tyrosine-based protein motifs and inhibits enzymatic activity of chloramphenicol acetyltransferase from Escherichia coli (2016), Biochim. Biophys. Acta, 1860, 1343-1353 .
[Seo 2019] Seo, H.; Lee, J.W.; Garcia, S.; Trinh, C.T. Single mutation at a highly conserved region of chloramphenicol acetyltransferase enables isobutyl acetate production directly from cellulose by Clostridium thermocellum at elevated temperatures (2019), Biotechnol. Biofuels, 12, 245 .
[Benjamin 2023] Benjamin, A.B.; Stunkard, L.M.; Ling, J.; Nice, J.N.; Lohman, J.R. Structures of chloramphenicol acetyltransferase III and Escherichia coli beta-ketoacylsynthase III co-crystallized with partially hydrolysed acetyl-oxa(dethia)CoA (2023), Acta Crystallogr. F Struct. Biol. Commun., 79, 61-69.
[Kozakai 2021] Kozakai, T.; Shimofusa, Y.; Nomura, I.; Suzuki, T. Construction of a reporter system for bifidobacteria using chloramphenicol acetyltransferase and its application for evaluation of promoters and terminators (2021), Biosci. Microbiota Food Health, 40, 115-122.
[Goodale 2020] Goodale, A.; Michailidis, F.; Watts, R.; Chok, S.C.; Hayes, F. Characterization of permissive and non-permissive peptide insertion sites in chloramphenicol acetyltransferase (2020), Microb. Pathog., 149, 104395.